# lipB

Organism: Bacillus subtilis 168
Source: DBTBS 4.1

Genes
Genes Synonyms Direction Genome position Function COG ID
lipB yfiP, yfiP + 909354..909986 esterase
 

Operon evidence: Northern blotting
Reference: BSORF, Genbank D78508

Promoters

No Data

Terminator

Terminator sequence Absolute position Position from stop codon Free energy [kcal/mol] Downstream of
AACAACCTGCTGTCTCCGTTACAGTGGGTTTTTTCGTCTGAGA
     >>>>>>>>       <<<<<<<<
910668..910690
682..704
-11.2
lipB
